Reaction: H+ + NADPH + Androst-4-ene-3,17-dione <-> NADP+ + 5alpha-Androstane-3,17-dione (SABIO-RK)
MetaNetX Reaction: MNXR172364

Rattus norvegicus: cholestenone 5alpha-reductase (EC 1.3.1.22).
  - NADPH + Androst-4-ene-3,17-dione + H+ => 5alpha-Androstane-3,17-dione + NADP+; rate law Michaelis-Menten; recombinant; pH 5, 37 °C; Km(Androst-4-ene-3,17-dione) 1.7e-07 ± 7.8e-08 M, Vmax 6.667e-09 ± 5e-09 mol s^-1 g^-1, concentration(NADPH) 0.002 M
Solanum lycopersicum: cholestenone 5alpha-reductase (EC 1.3.1.22), DET2 (Q5K2N1). Source: 5alpha-Reductase activity in Lycopersicon esculentum: cloning and functional characterization of LeDET2 and evidence of the presence of two isoenzymes (PMID 15993049).
  - Androst-4-ene-3,17-dione + NADPH + H+ => 5alpha-Androstane-3,17-dione + NADP+; tissue leaf; rate law Michaelis-Menten; recombinant; pH 7.4, 37 °C; Km(Androst-4-ene-3,17-dione) 2.634e-05 ± 2.98e-06 M, specific enz. activity 7e-12 ± 1e-12 mol s^-1 g^-1, concentration(unknown compound) 0.02 to 0.1 mg/ml, concentration(Androst-4-ene-3,17-dione) 1e-08 to 0.0001 M, Vmax 5.333e-09 ± 1.667e-10 mol s^-1 g^-1, concentration(NADPH) 0.001 M